# lipid A oxidase
KEGG ortholog K12980
Symbol: lpxQ

[Functional classification]
- KEGG Orthology (KO) > Brite Hierarchies > Protein families: metabolism > Lipopolysaccharide biosynthesis proteins
- Lipopolysaccharide biosynthesis proteins > Lipid A

[References]
- Que-Gewirth NL et al. Origin of the 2-amino-2-deoxy-gluconate unit in Rhizobium leguminosarum lipid A. Expression cloning of the outer membrane oxidase LpxQ. J Biol Chem 278:12120-9 (2003) PMID:12531908
